Kinetic measurements of one enzymatic reaction
Aeromonas hydrophila: beta-lactamase (EC 3.5.2.6), Q6X1Y9. Source: An overview of the kinetic parameters of class B beta-lactamases (PMID 8471035).
  forward direction; rate law Michaelis-Menten; recombinant; pH 7, 30 °C; Km(6-beta-Iodopenicillanic acid) 0.00053 ± 5e-05 M, kcat 0.64 s^-1, kcat/Km(6-beta-Iodopenicillanic acid) 1200 M^-1 s^-1
Bacillus cereus: beta-lactamase (EC 3.5.2.6), P14488. Source: An overview of the kinetic parameters of class B beta-lactamases (PMID 8471035).
  forward direction; rate law Michaelis-Menten; pH 6, 30 °C; kcat/Km(6-beta-Iodopenicillanic acid) 6e+04 M^-1 s^-1, Km(6-beta-Iodopenicillanic acid) 0.00746 ± 0.00059 M, kcat 450 s^-1
Escherichia coli: beta-lactamase (EC 3.5.2.6), ampC (P00811). Source: Catalytic mechanism of active-site serine beta-lactamases: role of the conserved hydroxy group of the Lys-Thr(Ser)-Gly triad (PMID 8042993).
  forward direction
  forward direction; unknown(6-beta-Iodopenicillanic acid) 194 ± 2 M^-1 s^-1
Stenotrophomonas maltophilia: beta-lactamase (EC 3.5.2.6), blaS (O51899). Source: An overview of the kinetic parameters of class B beta-lactamases (PMID 8471035).
  forward direction; rate law Michaelis-Menten; pH 7, 35 °C; kcat/Km(6-beta-Iodopenicillanic acid) 1e+06 M^-1 s^-1, kcat 648 s^-1, Km(6-beta-Iodopenicillanic acid) 0.00064 ± 3e-05 M

Reaction: H2O + 6-beta-Iodopenicillanic acid <-> Substituted beta-amino acid (SABIO-RK)